# compound 33a [PMID: 35944901]
Type: synthetic organic

Targets:
- ABL proto-oncogene 1, non-receptor tyrosine kinase [ABL1] (inhibitor, inhibition; pIC50 7.4; human; PMID 35944901)
- ABL proto-oncogene 1, non-receptor tyrosine kinase [ABL1] (inhibitor, inhibition; pIC50 7.7; human; PMID 35944901)